Increase, Kupffer cell activation
Key event 134, AOP-Wiki

Level of organisation: Cellular
Cell type: Kupffer cell
Organ: liver
Component: process macrophage activation (GO:0042116), object Kupffer cell (CL:0000091), action increased
Upstream events: Increase, Cell injury/death
Downstream events: Increase, Steatohepatitis
Taxa (evidence): human (high), human and other cells in culture (high), mouse (high), Rattus norvegicus (high)

Part of:
- Increased 11β-Hydroxysteroid dehydrogenase type 1 activity leading to MASLD progression via insulin resistance-associated mitochondrial dysfunction (AOP 624, as key event)
- Increased 11β-Hydroxysteroid dehydrogenase type 1 activity leading to MASLD progression via insulin resistance-associated oxidative stress (AOP 625, as key event)
- Increased 11β-Hydroxysteroid dehydrogenase type 1 activity leading to MASLD progression via insulin resistance-associated endoplasmic reticulum stress (AOP 626, as key event)
- Increased 11β-Hydroxysteroid dehydrogenase type 1 activity leading to MASLD progression via lipogenesis-associated mitochondrial dysfunction (AOP 627, as key event)
- Increased 11β-Hydroxysteroid dehydrogenase type 1 activity leading to MASLD progression via lipogenesis-associated oxidative stress (AOP 628, as key event)
- Increased 11β-Hydroxysteroid dehydrogenase type 1 activity leading to MASLD progression via lipogenesis-associated endoplasmic reticulum stress (AOP 629, as key event)

How it works:
Kupffer cells (KCs) are a specialized population of macrophages that reside in the liver; they were first described by Carl Wilhelm von Kupffer (1829–1902). [1] KCs constitute 80%-90% of the tissue macrophages in the reticuloendothelial system and account for approximately 15% of the total liver cell population [2] They play an important role in normal physiology and homeostasis as well as participating in the acute and chronic responses of the liver to toxic compounds. Activation of KCs results in the release of an array of inflammatory mediators, growth factors, and reactive oxygen species. This activation appears to modulate acute hepatocyte injury as well as chronic liver responses including hepatic cancer. Understanding the role KCs play in these diverse responses is key to understanding mechanisms of liver injury.[3] Besides the release of inflammatory mediators including cytokines, chemokines, lysosomal and proteolytic enzymes KCs are a main source of TGF-β1 (transforming growth factor-beta 1, the most potent profibrogenic cytokine). In addition latent TGF-β1 can be activated by KC-secreted matrix metalloproteinase 9 (MMP-9). [4] [5] through the release of biologically active substances that promote the pathogenic process. Activated KCs also release ROS like superoxide generated by NOX (NADPH oxidase), thus contributing to oxidative stress. Oxidative stress also activates a variety of transcription factors like NF-κB, PPAR-γ leading to an increased gene expression for the production of growth factors, inflammatory cytokines and chemokines. KCs express TNF-α (Tumor Necrosis Factor-alpha), IL-1 (Interleukin-1) and MCP-1 (monocyte-chemoattractant protein-1), all being mitogens and chemoattractants for hepatic stellate ceells (HSCs) and induce the expression of PDGF receptors on HSCs which enhances cell proliferation. Expressed TNF-α, TRAIL (TNF-related apoptosis-inducing ligand), and FasL (Fas Ligand) are not only pro-inflammatory active but also capable of inducing death receptor-mediated apoptosis in hepatocytes[6] [7][3] Under conditions of oxidative stress macrophages are further activated which leads to a more enhanced inflammatory response that again further activates KCs though cytokines (Interferon gamma (IFNγ), granulocyte macrophage colony-stimulating factor (GM-CSF), TNF-α), bacterial lipopolysaccharides, extracellular matrix proteins, and other chemical mediators. [8] [9] Besides KCs, the resident hepatic macrophages, infiltrating bone marrow-derived macrophages, originating from circulating monocytes are recruited to the injured liver via chemokine signals. KCs appear essential for sensing tissue injury and initiating inflammatory responses, while infiltrating Ly-6C+ monocyte-derived macrophages are linked to chronic inflammation and fibrogenesis. The profibrotic functions of KCs (HSC activation via paracrine mechanisms) during chronic hepatic injury remain functionally relevant, even if the infiltration of additional inflammatory monocytes is blocked via pharmacological inhibition of the chemokine CCL2 [10] [11] KC activation and macrophage recruitment are two separate events and both are necessary for fibrogenesis, but as they occur in parallel, they can be summarised as one KE. Probably there is a threshold of KC activation and release above which liver damage is induced. Pre-treatment with gadolinium chloride (GdCl), which inhibits KC function, reduced both hepatocyte and sinusoidal epithelial cell injury, as well as decreased the numbers of macrophages appearing in hepatic lesions and inhibited TGF-β1 mRNA expression in macrophages. Experimental inhibition of KC function or depletion of KCs appeared to protect against chemical-induced liver injury.[12]

How it is measured or detected:
Kupffer cell activation can be measured by means of expressed cytokines, e.g. tissue levels of TNF-a [13], IL-6 expression, measured by immunoassays or Elisa (offered by various companies), soluble CD163 [14] [15] or increase in expression of Kupffer cell marker genes such as Lyz, Gzmb, and Il1b, (Genome U34A Array, Affymetrix); [16]

Taxonomic applicability:
Human: [17][18][19] Rat: [5] Mouse: [20]

References:
- ↑ Haubrich, W.S. (2004), Kupffer of Kupffer cells, Gastroenterology, vol. 127, no. 1, p. 16.
- ↑ Bouwens, L. et al. (1986), Quantitation, tissue distribution and proliferation kinetics of Kupffer cells in normal rat liver, Hepatology, vol. 6, no. 6, pp. 718-722.
- ↑ 3.0 3.1 Roberts, R.A. et al. (2007), Role of the Kupffer cell in mediating hepatic toxicity and carcinogenesis, Toxicol Sci, vol. 96, no. 1, pp. 2-15.
- ↑ Winwood, P.J., and M.J. Arthur (1993), Kupffer cells: their activation and role in animal models of liver injury and human liver disease, Semin Liver Dis, vol. 13, no. 1, pp. 50-59.
- ↑ 5.0 5.1 Luckey, S.W., and D.R. Petersen (2001), Activation of Kupffer cells during the course of carbon tetrachloride-induced liver injury and fibrosis in rats, Exp Mol Pathol, vol. 71, no. 3, pp. 226-240.
- ↑ Guo, J. and S.L. Friedman (2007), Hepatic Fibrogenesis, Semin Liver Dis, vol. 27, no. 4, pp. 413-426.
- ↑ Friedman, S.L. (2002), Hepatic Fibrosis-Role of Hepatic Stellate Cell Activation, MedGenMed, vol. 4, no. 3, pp. 27.
- ↑ Kolios, G., V. Valatas and E. Kouroumalis (2006), Role of Kupffer Cells in the Pathogenesis of Liver Disease, World J.Gastroenterol, vol. 12, no. 46, pp. 7413-7420.
- ↑ Kershenobich Stalnikowitz, D. and A.B. Weisssbrod (2003), Liver Fibrosis and Inflammation. A Review, Annals of Hepatology, vol. 2, no. 4, pp.159-163.
- ↑ Baeck, C. et al. (2012), Pharmacological inhibition of the chemokine CCL2 (MCP-1) diminishes liver macrophage infiltration and steatohepatitis in chronic hepatic injury, Gut, vol. 61, no. 3, pp.416–426.
- ↑ Tacke, F. and H.W. Zimmermann (2014), Macrophage heterogeneity in liver injury and fibrosis, J Hepatol, vol. 60, no. 5, pp. 1090-1096.
- ↑ Ide, M. et al. (2005), Effects of gadolinium chloride (GdCl(3)) on the appearance of macrophage populations and fibrogenesis in thioacetamide-induced rat hepatic lesions, J. Comp. Path, vol. 133, no. 2-3, pp. 92–102.
- ↑ Vajdova, K. et al. (2004), Ischemic preconditioning and intermittent clamping improve murine hepatic microcirculation and Kupffer cell function after ischemic injury, Liver Transpl, vol. 10, no. 4, pp. 520–528.
- ↑ Grønbaek, H. et al. (2012), Soluble CD163, a marker of Kupffer cell activation, is related to portal hypertension in patients with liver cirrhosis, Aliment Pharmacol Ther, vol 36, no. 2, pp. 173-180.
- ↑ Møller, H.J. (2012), Soluble CD163.Scand J Clin Lab Invest, vol. 72, no. 1, pp. 1-13.
- ↑ Takahara, T et al. (2006), Gene expression profiles of hepatic cell-type specific marker genes in progression of liver fibrosis, World J Gastroenterol, vol. 12, no. 40, pp. 6473-6499.
- ↑ Su, G.L. et al. (2002), Activation of human and mouse Kupffer cells by lipopolysaccharide is mediated by CD14, Am J Physiol Gastrointest Liver Physiol, vol. 283, no. 3, pp. G640-645.
- ↑ Kegel, V. et al. (2015), Subtoxic concentrations of hepatotoxic drugs lead to Kupffer cell activation in a human in vitro liver model: an approach to study DILI, Mediators Inflamm, 2015:640631, http://doi.org/10.1155/2015/640631.
- ↑ Boltjes, A. et al. (2014), The role of Kupffer cells in hepatitis B and hepatitis C virus infections, J Hepatol, vol. 61, no. 3, pp. 660-671.
- ↑ Dalton, S.R. et al. (2009), Carbon tetrachloride-induced liver damage in asialoglycoprotein receptor-deficient mice, Biochem Pharmacol, vol. 77, no. 7, pp. 1283-1290.